Curated chemical-gene interactions, Comparative Toxicogenomics Database
Organism: Rattus norvegicus

Interactions in context:
- the compound inhibits the reaction [lipopolysaccharide, E. coli O26-B6 results in increased expression of NOS2 mRNA] (PMID 31202640)

Effects on cell and tissue processes:
- the compound inhibits the reaction [lipopolysaccharide, E. coli O26-B6 results in increased microglial cell activation], in Prosencephalon, Microglia, Cells, Cultured (PMID 31202640)

Compound: neurostatin (MeSH C116059)
